Type: protein
Organism: Homo sapiens

Curated causal relations that act on it:
PRKAA2 (5'-AMP-activated protein kinase catalytic subunit alpha-2) destabilizes [this protein] by phosphorylation at Ser79 (KLLKRANsYEDAMMP).
  Evidence (PMID 36433955; Homo sapiens, HEK-293T cell): Furthermore, the Ser79 phosphorylation of [this protein] by AMPK enhances the recruitment of CUL4-DDB1 ubiquitin ligase to promote [this protein] degradation.

PRKAB1 (5'-AMP-activated protein kinase subunit beta-1) destabilizes [this protein] by phosphorylation at Ser79 (KLLKRANsYEDAMMP).
  Evidence (PMID 36433955; Homo sapiens, HEK-293T cell): Furthermore, the Ser79 phosphorylation of [this protein] by AMPK enhances the recruitment of CUL4-DDB1 ubiquitin ligase to promote [this protein] degradation.

Cullin4-RBX1-DDB1 (complex: RBX1, CUL4A, DDB1, CRBN) destabilizes [this protein] by polyubiquitination.
  Evidence (PMID 36433955; Homo sapiens, HEK-293T cell): Furthermore, the Ser79 phosphorylation of [this protein] by AMPK enhances the recruitment of CUL4-DDB1 ubiquitin ligase to promote [this protein] degradation.

DAB2IP (Disabled homolog 2-interacting protein) represses the expression of [this protein] by transcriptional regulation (indirect).
  Evidence (PMID 27476001; Homo sapiens): DAB2IP regulates EMT and metastasis of prostate cancer through targeting [this protein] transcription and destabilizing HIF1α protein. In this study, based on different PCa cell lines and knockout mice, we showed that [this protein] could be suppressed by DAB2IP, a novel member of the Ras GTPase-activating protein family and a critical player in control of epithelial-mesenchymal transition (EMT) and PCa metastasis.

Regulated entity: PROX1
Identifier: Q92786
Protein name: Prospero homeobox protein 1